Automatic matches of the figure's words to Homo sapiens gene names (unchecked): PAEP, PREP, PTPN22, SARDH, SDHB, SORD, SDS, DHPS, PIEZO1, AVP, ADH1A, ADH1B, ADH1C, ADH4, ADH5, ADH6, ADH7, ADHFE1, CS, SLC35A2, UGT1A, UGT1A1, UGT1A2P, UGT1A3, UGT1A4, UGT1A5, UGT1A6, UGT1A7, UGT1A8, UGT1A9, UGT1A10, UGT1A11P, UGT1A12P, UGT1A13P, UGT2A1, UGT2A2, UGT2A3, UGT2B4, UGT2B7, UGT2B10, UGT2B11, UGT2B15, UGT2B17, UGT2B24P, UGT2B25P, UGT2B26P, UGT2B27P, UGT2B28, UGT2B29P, UGT3A1, UGT3A2, UGT8

Caption: Biosynthetic pathway of salidroside
Paper: Salidroside: An Overview of Its Promising Potential and Diverse Applications. Keke Liang, et al. Pharmaceuticals (Basel). 2024 Dec;17(12). PMC11678419, F11
Pathway figure: Salidroside: An Overview of Its Promising Potential and Diverse Applications
